GABRA1+GABRB3
Organism: Homo sapiens
Identifier: complex of P14867_P28472

Regulation collected from pathway and interaction resources:
GAD1+SLC32A1 complex acts on GABRA1+GABRB3 [CellChatDB, CellPhoneDB; PMID 23038269, 34417930]
GAD1+SLC6A1 complex acts on GABRA1+GABRB3 [CellChatDB, CellPhoneDB; PMID 23038269, 34417930]
GAD1+SLC6A11 complex acts on GABRA1+GABRB3 [CellChatDB, CellPhoneDB; PMID 23038269, 34417930]
GAD1+SLC6A12 complex acts on GABRA1+GABRB3 [CellChatDB, CellPhoneDB; PMID 23038269, 34417930]
GAD1+SLC6A13 complex acts on GABRA1+GABRB3 [CellChatDB, CellPhoneDB; PMID 23038269, 34417930]
GAD1+SLC6A6 complex acts on GABRA1+GABRB3 [CellChatDB, CellPhoneDB; PMID 23038269, 34417930]
GAD1+SLC6A8 complex acts on GABRA1+GABRB3 [CellChatDB, CellPhoneDB; PMID 23038269, 34417930]
GAD2+SLC32A1 complex acts on GABRA1+GABRB3 [CellChatDB, CellPhoneDB; PMID 23038269, 34417930]
GAD2+SLC6A1 complex acts on GABRA1+GABRB3 [CellChatDB, CellPhoneDB; PMID 23038269, 34417930]
GAD2+SLC6A11 complex acts on GABRA1+GABRB3 [CellChatDB, CellPhoneDB; PMID 23038269, 34417930]
GAD2+SLC6A12 complex acts on GABRA1+GABRB3 [CellChatDB, CellPhoneDB; PMID 23038269, 34417930]
GAD2+SLC6A13 complex acts on GABRA1+GABRB3 [CellChatDB, CellPhoneDB; PMID 23038269, 34417930]
GAD2+SLC6A6 complex acts on GABRA1+GABRB3 [CellChatDB, CellPhoneDB; PMID 23038269, 34417930]
GAD2+SLC6A8 complex acts on GABRA1+GABRB3 [CellChatDB, CellPhoneDB; PMID 23038269, 34417930]

Intercellular roles and location: cell surface, intracellular, ion channel, plasma membrane, receptor, transmembrane, transporter